MNXR119129: reaction in the MetaNetX namespace

Reaction: 2-oxoglutarate (MNXM1368744) + 3-(N-acetyl-N-hydroxy)aminopropylphosphonate (MNXM17830) + O2 (MNXM735438) = CO2 (MNXM13) + (R)-(3-(acetylhydroxyamino)-2-hydroxypropyl)phosphonate (MNXM149044) + succinate (MNXM25)
Mass and charge balanced.
Compounds:
- 2-oxoglutarate (MNXM1368744; chebi:16810), C5H4O5, charge -2, SMILES O=C([O-])CCC(=O)C(=O)[O-]
- 3-(N-acetyl-N-hydroxy)aminopropylphosphonate (MNXM17830; chebi:229209), C5H11NO5P, charge -1, SMILES CC(=O)N(O)CCCP(=O)([O-])O
- O2 (MNXM735438; chebi:15379), O2, charge 0, SMILES O=O
- CO2 (MNXM13; chebi:16526), CO2, charge 0, SMILES O=C=O
- (R)-(3-(acetylhydroxyamino)-2-hydroxypropyl)phosphonate (MNXM149044; chebi:229210), C5H11NO6P, charge -1, SMILES CC(=O)N(O)C[C@@H](O)CP(=O)([O-])O
- succinate (MNXM25; chebi:30031), C4H4O4, charge -2, SMILES O=C([O-])CCC(=O)[O-]
EC numbers: 1.14.11

The same reaction in each source database:
- MetaCyc RXN-15082: FR-900098 + 2-oxoglutarate + dioxygen => FR-33289 + succinate + CO2
- Rhea 78503: 3-(N-acetyl-N-hydroxy)aminopropylphosphonate + 2-oxoglutarate + O2 = (R)-(3-(acetylhydroxyamino)-2-hydroxypropyl)phosphonate + succinate + CO2
- ModelSEED rxn42372: O2 + 2-Oxoglutarate + FR 900098 = CO2 + Succinate + (R)-(3-(acetylhydroxyamino)-2-hydroxypropyl)phosphonate
